3-methylorsellinate (cpd38830) in ModelSEED biochemistry

formula C9H9O4, charge -1; SMILES Cc1cc(O)c(C)c(O)c1C(=O)[O-]; InChIKey VHNLJRRECIZZPX-UHFFFAOYSA-M

Synonyms: 2,4-dihydroxy-3,6-dimethylbenzoate; 2,4-dihydroxy-3,6-dimethylbenzoic acid; 3,6-dimethyl-2,4-dihydroxybenzoate; 3-methyl-orsellinic acid; beta-orcinolcarboxylate

MetaCyc CPD-25030; ChEBI 146372

Formed in:
- S-Adenosyl-L-methionine + Acetyl-CoA + H+ + 3 Malonyl-CoA => 4 CoA + 3 CO2 + S-Adenosyl-homocysteine + 3-methylorsellinate (rxn55700)
- H2O + evernate => H+ + Orsellinate + 3-methylorsellinate (rxn59827)